Cholesterol, HDL
Macaca fascicularis, Comparative Toxicogenomics Database, MeSH D008076

Effects on cell and tissue processes:
- [4-(2-(2-chloro-4-((5-cyclopropyl-3-(2,6-dichlorophenyl)-4-isoxazolyl)methoxy)phenyl)cyclopropyl)benzoic acid affects high-density lipoprotein particle assembly] which results in decreased abundance of Cholesterol, HDL, in Plasma (PMID 22918042)
